Organism: Homo sapiens
Source: HPA subcellular, main location

Members (18):
1. ARHGAP28, CTNND2, DDB2, DONSON, DPEP1, ELFN1, FOXA2, GPR37L1, METTL9, PCDH1, PLEKHA7, PTPRJ, SLC12A4, TEDC2, TIAM1, TJP3, ZNF236, ZNF536

Category: Cell Junctions;Nucleoplasm